omaveloxolone
Mus musculus, Comparative Toxicogenomics Database, MeSH C000589490

Interactions in context:
- omaveloxolone analog inhibits the reaction [[Streptozocin co-treated with Dietary Fats] results in decreased expression of ADIPOQ protein] (PMID 32410268)
- omaveloxolone analog promotes the reaction [[Streptozocin co-treated with Dietary Fats] results in increased expression of FTH1 mRNA] (PMID 32410268)
- omaveloxolone promotes the reaction [[Streptozocin co-treated with Dietary Fats] results in increased expression of FTH1 mRNA] (PMID 32410268)
- [omaveloxolone analog co-treated with Streptozocin co-treated with Dietary Fats] results in increased expression of GPT protein (PMID 32410268)
- omaveloxolone analog promotes the reaction [[Streptozocin co-treated with Dietary Fats] results in decreased expression of LEP protein] (PMID 32410268)
- [omaveloxolone analog co-treated with Streptozocin co-treated with Dietary Fats] results in increased activity of NQO1 protein (PMID 32410268)
- omaveloxolone analog promotes the reaction [[Streptozocin co-treated with Dietary Fats] results in increased expression of NQO1 mRNA] (PMID 32410268)
- [omaveloxolone co-treated with Streptozocin co-treated with Dietary Fats] results in increased activity of NQO1 protein (PMID 32410268)
- omaveloxolone promotes the reaction [[Streptozocin co-treated with Dietary Fats] results in increased expression of NQO1 mRNA] (PMID 32410268)
- omaveloxolone analog promotes the reaction [[Streptozocin co-treated with Dietary Fats] results in increased expression of SRXN1 mRNA] (PMID 32410268)
- omaveloxolone promotes the reaction [[Streptozocin co-treated with Dietary Fats] results in increased expression of SRXN1 mRNA] (PMID 32410268)

Effects on cell and tissue processes:
- omaveloxolone analog promotes the reaction [[[Streptozocin co-treated with Dietary Fats] affects cholesterol metabolic process] which results in increased abundance of Cholesterol], in Serum (PMID 32410268)
- omaveloxolone analog promotes the reaction [[[Streptozocin co-treated with Dietary Fats] affects cholesterol metabolic process] which results in increased abundance of Cholesterol, HDL], in Serum (PMID 32410268)
- [Streptozocin co-treated with Dietary Fats co-treated with omaveloxolone] affects cholesterol metabolic process, in Serum (PMID 32410268)
- [[Streptozocin co-treated with Dietary Fats co-treated with omaveloxolone] affects cholesterol metabolic process] which results in increased abundance of Cholesterol, LDL, in Serum (PMID 32410268)
- [Streptozocin co-treated with Dietary Fats co-treated with omaveloxolone analog] affects cholesterol metabolic process, in Serum (PMID 32410268)
- [[Streptozocin co-treated with Dietary Fats co-treated with omaveloxolone analog] affects cholesterol metabolic process] which results in increased abundance of Cholesterol, LDL, in Serum (PMID 32410268)
- omaveloxolone analog inhibits the reaction [[Streptozocin co-treated with Dietary Fats] results in increased collagen fibril organization], in Liver (PMID 32410268)
- omaveloxolone inhibits the reaction [[Streptozocin co-treated with Dietary Fats] results in increased collagen fibril organization], in Liver (PMID 32410268)
- omaveloxolone analog inhibits the reaction [[Streptozocin co-treated with Dietary Fats] results in increased lipid droplet formation], in Hepatocytes (PMID 32410268)
- omaveloxolone analog inhibits the reaction [[[Streptozocin co-treated with Dietary Fats] affects triglyceride metabolic process] which results in increased abundance of Triglycerides], in Liver (PMID 32410268)
